# HAUS7
Organism: Homo sapiens

Complexes listed under this subunit:
- HAUS5, HAUS3, HAUS6, HAUS7, HAUS8, HAUS4, HAUS2 [KEGG-MEDICUS]
- HAUS augmin-like complex: HAUS5, HAUS3, HAUS6, Haus4, HAUS1, HAUS7, HAUS8, HAUS2 [CORUM; PMID 19427217]
- HAUS complex: HAUS5, HAUS3, HAUS6, HAUS1, HAUS7, HAUS8, HAUS4, HAUS2 [CFinder, Compleat, ComplexPortal, PDB, SIGNOR, hu.MAP, hu.MAP2; PMID 19427217, 30044976, 14755292, 36114186; PDB:7SQK, PDB:7sqk]